3-aminobutyryl-CoA ammonia-lyase
Rhea reaction RHEA:10056

Enzyme classification: EC 4.3.1.14, 3-aminobutyryl-CoA ammonia-lyase
Equation: (3S)-3-aminobutanoyl-CoA = (2E)-butenoyl-CoA + NH4(+)
Left side:
- (3S)-3-aminobutanoyl-CoA [L-3-aminobutanoyl-CoA(3−)]: CHEBI:57366; formula C25H40N8O17P3S, charge -3; SMILES C[C@H]([NH3+])CC(=O)SCCNC(=O)CCNC(=O)[C@H](O)C(C)(C)COP(=O)([O-])OP(=O)([O-])OC[C@H]1O[C@@H](n2cnc3c(N)ncnc32)[C@H](O)[C@@H]1OP(=O)([O-])[O-]
Right side:
- (2E)-butenoyl-CoA [crotonoyl-CoA(4−)]: CHEBI:57332; formula C25H36N7O17P3S, charge -4; SMILES C/C=C/C(=O)SCCNC(=O)CCNC(=O)[C@H](O)C(C)(C)COP(=O)([O-])OP(=O)([O-])OC[C@H]1O[C@@H](n2cnc3c(N)ncnc32)[C@H](O)[C@@H]1OP(=O)([O-])[O-]
- NH4(+) [ammonium]: CHEBI:28938; formula H4N, charge 1; SMILES [NH4+]
Reaction SMILES (left to right): C[C@H]([NH3+])CC(=O)SCCNC(=O)CCNC(=O)[C@H](O)C(C)(C)COP(=O)([O-])OP(=O)([O-])OC[C@H]1O[C@@H](N2C=NC3=C2N=CN=C3N)[C@H](O)[C@@H]1OP(=O)([O-])[O-]>>C/C=C/C(=O)SCCNC(=O)CCNC(=O)[C@H](O)C(C)(C)COP(=O)([O-])OP(=O)([O-])OC[C@H]1O[C@@H](N2C=NC3=C2N=CN=C3N)[C@H](O)[C@@H]1OP(=O)([O-])[O-].[H][N+]([H])([H])[H]
Status: approved, chemically balanced.
Gene Ontology function: GO:0047459 3-aminobutyryl-CoA ammonia-lyase activity
Cross-references: MetaCyc 4.3.1.14-RXN; KEGG R03030

Enzymes curated in Swiss-Prot (2 proteins, 2 organisms):
- Fusobacterium nucleatum subsp. nucleatum (strain ATCC 25586 / DSM 15643 / BCRC 10681 / CIP 101130 / JCM 8532 / KCTC 2640 / LMG 13131 / VPI 4355): kal, 3-aminobutyryl-CoA ammonia lyase (Q8RHX1; experimental; PMID:17166837, PMID:6811551)
- Acetoanaerobium sticklandii (strain ATCC 12662 / DSM 519 / JCM 1433 / CCUG 9281 / NCIMB 10654 / HF) (Clostridium sticklandii): kal, 3-aminobutyryl-CoA ammonia lyase (E3PRK1; by similarity)

Literature: PMID:4420467, PMID:6811551
